EC 1.4.3.2: L-amino-acid oxidase (BRENDA) (part 7 of 9)

Hahn, K.; Neumeister, K.; Mix, A.; Kottke, T.; Groeger, H.; Fischer von Mollard, G. Recombinant expression and characterization of a L-amino acid oxidase from the fungus Rhizoctonia solani (2017), Appl. Microbiol. Biotechnol., 101, 2853-2864 .
Organisms: Rhizoctonia solani
Substrates and products: DL-norleucine + H2O + O2 -> 2-oxocaproate + NH3 + H2O2 (53% activity compared to L-Arg); L-Arg + H2O + O2 -> 2-oxo-5-guanidinovaleric acid + NH3 + H2O2 (100% activity); L-Asp + H2O + O2 -> oxaloacetate + NH3 + H2O2 (1.0% activity compared to L-Arg); L-Glu + H2O + O2 -> 2-oxoglutarate + NH3 + H2O2 (1.6% activity compared to L-Arg); L-His + H2O + O2 -> 2-oxo-4-imidazolepropionic acid + NH3 + H2O2 (5.2% activity compared to L-Arg); L-Ile + H2O + O2 -> 3-methyl-2-oxo-pentanoic acid + NH3 + H2O2 (3.1% activity compared to L-Arg); L-Leu + H2O + O2 -> 2-oxo-4-methylvaleric acid + NH3 + H2O2 (70% activity compared to L-Arg); L-leucine methyl ester + H2O + O2 -> methyl 2-oxo-4-methylpentanoate + NH3 + H2O2 (61% activity compared to L-Arg); L-Lys + H2O + O2 -> 6-amino-2-oxo-hexanoic acid + NH3 + H2O2 (55% activity compared to L-Arg); L-Met + H2O + O2 -> 4-methylsulfanyl-2-oxobutanoate + NH3 + H2O2 (23% activity compared to L-Arg); L-methionine methyl ester + H2O + O2 -> methyl 4-methylsulfanyl-2-oxobutanoate + NH3 + H2O2 (12% activity compared to L-Arg); L-Orn + H2O + O2 -> 2-oxo-5-aminopentanoate + NH3 + H2O2 (60% activity compared to L-Arg); L-Phe + H2O + O2 -> phenylpyruvate + NH3 + H2O2 (88% activity compared to L-Arg); L-phenylalanine methyl ester + H2O + O2 -> methyl phenylpyruvate + NH3 + H2O2 (67% activity compared to L-Arg); L-Trp + H2O + O2 -> indole-3-pyruvate + NH3 + H2O2 (6.4% activity compared to L-Arg); L-Tyr + H2O + O2 -> 4-hydroxyphenylpyruvate + NH3 + H2O2 (4.0% activity compared to L-Arg); N-methyl-L-phenylalanine, L-(alpha)-methylphenylalanine, N-acetyl-L-phenylalanine methyl ester, 2-phenylethylamine, N-alpha-acetyl-L-arginine, L-canavanine, L-serine, L-cysteine, L-threonine, D-phenylalanine, L-phenylglycine, (S)-beta-phenylalanine, L-proline, L-tert-leucine, L-valine, and L-alanine are no substrates
Cofactors: FAD
Activators (+): SDS (enzymatic activity is stimulated 50-100fold by SDS treatment)
KM: 0.4 mM for L-Arg (at pH 8.5 and 30°C); 1.3 mM for L-Lys (at pH 8.5 and 30°C); 5.6 mM for L-Orn (at pH 8.5 and 30°C); 6.1 mM for L-Leu (at pH 8.5 and 30°C); 6.8 mM for L-Phe (at pH 8.5 and 30°C); 11.7 mM for L-phenylalanine methyl ester (at pH 8.5 and 30°C); 20 mM for L-Met (at pH 8.5 and 30°C)
kcat: 0.08 s-1 for L-Met (at pH 8.5 and 30°C); 0.09 s-1 for L-Lys (at pH 8.5 and 30°C); 0.1 s-1 for L-Orn (at pH 8.5 and 30°C); 0.13 s-1 for L-Arg (at pH 8.5 and 30°C); 0.13 s-1 for L-Leu (at pH 8.5 and 30°C); 0.16 s-1 for L-Phe (at pH 8.5 and 30°C); 0.16 s-1 for L-phenylalanine methyl ester (at pH 8.5 and 30°C)
kcat/KM: 0.004 mM-1 s-1 for L-Met (at pH 8.5 and 30°C); 0.01 mM-1 s-1 for L-phenylalanine methyl ester (at pH 8.5 and 30°C); 0.02 mM-1 s-1 for L-Phe (at pH 8.5 and 30°C); 0.02 mM-1 s-1 for L-Leu (at pH 8.5 and 30°C); 0.02 mM-1 s-1 for L-Orn (at pH 8.5 and 30°C); 0.07 mM-1 s-1 for L-Lys (at pH 8.5 and 30°C); 0.3 mM-1 s-1 for L-Arg (at pH 8.5 and 30°C)
Subunits: homodimer (2 * 65000, SDS-PAGE)
pH range: 7-9.5
Cloning: expressed in Escherichia coli BL21 CodonPlus (DE)-RP and Arctic Express (DE) cells
Purification: amylose column chromatography and Ni-NTA column chromatography
Names used: L-AAO1

Pollegioni, L.; Motta, P.; Molla, G.; Appl. Microbiol. Biotechnol. 97, 9323-9341 (2013) L-amino acid oxidase as biocatalyst a dream too far?
Organisms: Aspergillus fumigatus, Bacillus carotarum, Hebeloma cylindrosporum, Pseudoalteromonas flavipulchra, Pseudoalteromonas luteoviolacea, Rhodococcus opacus, Rhodococcus opacus DSM 43250, Rhodococcus sp., Rhodococcus sp. AIU LAB-3, Rhodococcus sp. AIU Z-35-1, Trichoderma harzianum, Trichoderma harzianum ETS 323
Natural substrates and products: L-Ala + H2O + O2 -> 2-oxopropanoic acid + NH3 + H2O2 [Rhodococcus sp., Rhodococcus opacus, Trichoderma harzianum, Aspergillus fumigatus, Rhodococcus sp. AIU LAB-3, Trichoderma harzianum ETS 323, Rhodococcus sp. AIU Z-35-1, Rhodococcus opacus DSM 43250]; L-Arg + H2O + O2 -> 2-oxo-5-guanidinovaleric acid + NH3 + H2O2 [Rhodococcus sp. AIU LAB-3]; L-Arg + H2O + O2 -> 2-oxo-5-guanidinopentanoic acid + NH3 + H2O2 [Bacillus carotarum]; L-Asn + H2O + O2 -> 2-oxosuccinamic acid + NH3 + H2O2 [Hebeloma cylindrosporum]; L-Asp + H2O + O2 -> oxaloacetate + NH3 + H2O2 [Aspergillus fumigatus]; L-Gln + H2O + O2 -> 5-amino-2,5-dioxopentanoic acid + NH3 + H2O2 [Rhodococcus sp., Hebeloma cylindrosporum, Pseudoalteromonas luteoviolacea, Pseudoalteromonas flavipulchra, Rhodococcus sp. AIU LAB-3, Rhodococcus sp. AIU Z-35-1]; L-Glu + H2O + O2 -> 2-oxoglutarate + NH3 + H2O2 [Trichoderma harzianum, Hebeloma cylindrosporum, Pseudoalteromonas luteoviolacea, Pseudoalteromonas flavipulchra, Trichoderma harzianum ETS 323]; L-His + H2O + O2 -> 2-oxo-4-imidazolepropionic acid + NH3 + H2O2 [Rhodococcus sp., Rhodococcus sp. AIU LAB-3]; L-Leu + H2O + O2 -> 2-oxo-4-methylvaleric acid + NH3 + H2O2 [Aspergillus fumigatus, Bacillus carotarum, Pseudoalteromonas luteoviolacea, Pseudoalteromonas flavipulchra]; L-Lys + H2O + O2 -> 6-amino-2-oxohexanoic acid + NH3 + H2O2 [Trichoderma harzianum, Pseudoalteromonas flavipulchra, Trichoderma harzianum ETS 323]; L-Lys + H2O + O2 -> 6-amino-2-oxo-hexanoic acid + NH3 + H2O2 [Bacillus carotarum]; L-Lys + H2O + O2 -> 6-amino-2-oxohexanoate + NH3 + H2O2 [Rhodococcus sp., Rhodococcus sp. AIU LAB-3, Rhodococcus sp. AIU Z-35-1]; L-Met + H2O + O2 -> 4-methylsulfanyl-2-oxobutanoate + NH3 + H2O2 [Bacillus carotarum, Pseudoalteromonas luteoviolacea, Pseudoalteromonas flavipulchra, Rhodococcus sp. AIU LAB-3]; L-Orn + H2O + O2 -> 2-oxo-5-aminopentanoate + NH3 + H2O2 [Rhodococcus sp., Rhodococcus sp. AIU LAB-3, Rhodococcus sp. AIU Z-35-1]; L-Phe + H2O + O2 -> 2-oxo-3-phenylpropanoate + NH3 + H2O2 [Trichoderma harzianum, Aspergillus fumigatus, Pseudoalteromonas luteoviolacea, Pseudoalteromonas flavipulchra, Rhodococcus sp. AIU LAB-3, Trichoderma harzianum ETS 323]; L-Phe + H2O + O2 -> 2-oxo-3-phenylpropanoate + NH3 + H2O2 (highest catalytic efficiency) [Bacillus carotarum]; L-Pro + H2O + O2 -> ? [Aspergillus fumigatus]; L-Ser + H2O + O2 -> 2-oxo-3-hydroxypropionic acid + NH3 + H2O2 [Aspergillus fumigatus]; L-Trp + H2O + O2 -> indol-3-pyruvate + NH3 + H2O2 [Pseudoalteromonas luteoviolacea]; L-Tyr + H2O + O2 -> 4-hydroxyphenylpyruvate + NH3 + H2O2 [Rhodococcus sp., Rhodococcus opacus, Aspergillus fumigatus, Pseudoalteromonas flavipulchra, Rhodococcus sp. AIU LAB-3, Rhodococcus sp. AIU Z-35-1, Rhodococcus opacus DSM 43250]; the enzyme is also active on D-isomers [Bacillus carotarum]; the enzyme is inactive on Gly, L-Thr and L-Pro [Rhodococcus opacus, Rhodococcus opacus DSM 43250]
Cofactors: FAD [Rhodococcus sp., Rhodococcus opacus, Trichoderma harzianum, Aspergillus fumigatus, Bacillus carotarum, Hebeloma cylindrosporum, Pseudoalteromonas luteoviolacea, Pseudoalteromonas flavipulchra, Rhodococcus sp. AIU LAB-3]
KM: 0.0044 mM for L-Phe (pH and temperature not specified in the publication) [Bacillus carotarum]; 0.016 mM for L-Lys (pH and temperature not specified in the publication) [Rhodococcus sp.]; 0.035 mM for L-Lys (pH and temperature not specified in the publication) [Rhodococcus sp. AIU LAB-3]; 1.1 mM for L-Glu (pH and temperature not specified in the publication) [Hebeloma cylindrosporum]; 11.8 mM for L-Phe (pH and temperature not specified in the publication) [Trichoderma harzianum]
kcat: 17.6 s-1 for L-Glu (pH and temperature not specified in the publication) [Hebeloma cylindrosporum]
Post-translational modification: glycoprotein [Trichoderma harzianum]
Subunits: homodimer [Hebeloma cylindrosporum]; homodimer (2 * 53000, SDS-PAGE) [Rhodococcus opacus]; homodimer (2 * 51000, SDS-PAGE) [Rhodococcus sp.]; homodimer (2 * 54000, SDS-PAGE) [Bacillus carotarum]; homodimer (2 * 52500, SDS-PAGE) [Rhodococcus sp. AIU LAB-3]; monomer or dimer [Trichoderma harzianum]
Molecular weight: 60000 Da (gel filtration) [Pseudoalteromonas flavipulchra]; 63500 Da (gel filtration) [Trichoderma harzianum]; 102000 Da (gel filtration) [Rhodococcus sp.]; 105000 Da (gel filtration) [Rhodococcus sp. AIU LAB-3]; 108000 Da (gel filtration) [Bacillus carotarum]; 110000 Da (gel filtration) [Pseudoalteromonas luteoviolacea]
pH optimum: 7 [Trichoderma harzianum]; 8 [Rhodococcus sp., Hebeloma cylindrosporum]
Temperature optimum: 45 °C [Rhodococcus sp. AIU LAB-3]; 50 °C [Rhodococcus sp.]
pI: 4.8 (isoelectric focusing) [Rhodococcus sp., Rhodococcus opacus]; 9.4 (isoelectric focusing) [Pseudoalteromonas flavipulchra]
Names used: LAAO [Rhodococcus sp., Rhodococcus opacus, Trichoderma harzianum, Aspergillus fumigatus, Bacillus carotarum, Hebeloma cylindrosporum, Pseudoalteromonas luteoviolacea, Pseudoalteromonas flavipulchra, Rhodococcus sp. AIU LAB-3]

Hossain, G.S.; Li, J.; Shin, H.D.; Du, G.; Liu, L.; Chen, J. L-Amino acid oxidases from microbial sources types, properties, functions, and applications (2014), Appl. Microbiol. Biotechnol., 98, 1507-1515 .
Organisms: Aspergillus nidulans, Bacillus subtilis, Corynebacterium sp., Corynebacterium sp. A20, Escherichia coli, Marinomonas mediterranea, Neisseria meningitidis, Proteus mirabilis, Proteus vulgaris, Providencia alcalifaciens, Pseudomonas putida, Pseudomonas sp., Pseudomonas sp. P501, Rhodococcus opacus, Streptomyces sp., Trichoderma harzianum, Trichoderma harzianum ETS 323, Trichoderma viride
Natural substrates and products: DL-norleucine + H2O + O2 -> 2-oxocaproate + NH3 + H2O2 [Bacillus subtilis, Escherichia coli, Aspergillus nidulans, Pseudomonas sp., Pseudomonas putida, Corynebacterium sp., Neisseria meningitidis, Proteus mirabilis, Proteus vulgaris, Streptomyces sp., Rhodococcus opacus, Trichoderma viride, Trichoderma harzianum, Providencia alcalifaciens, Marinomonas mediterranea]; L-Arg + H2O + O2 -> 2-oxo-5-guanidinovaleric acid + NH3 + H2O2 [Bacillus subtilis, Escherichia coli, Aspergillus nidulans, Pseudomonas sp., Pseudomonas putida, Corynebacterium sp., Neisseria meningitidis, Proteus mirabilis, Proteus vulgaris, Streptomyces sp., Rhodococcus opacus, Trichoderma viride, Trichoderma harzianum, Providencia alcalifaciens, Marinomonas mediterranea, Corynebacterium sp. A20, Trichoderma harzianum ETS 323, Pseudomonas sp. P501]; L-Asp + H2O + O2 -> oxaloacetate + NH3 + H2O2 [Bacillus subtilis, Escherichia coli, Aspergillus nidulans, Pseudomonas sp., Pseudomonas putida, Corynebacterium sp., Neisseria meningitidis, Proteus mirabilis, Proteus vulgaris, Streptomyces sp., Rhodococcus opacus, Trichoderma viride, Trichoderma harzianum, Providencia alcalifaciens, Marinomonas mediterranea]; L-Glu + H2O + O2 -> 2-oxoglutarate + NH3 + H2O2 [Bacillus subtilis, Escherichia coli, Aspergillus nidulans, Pseudomonas sp., Pseudomonas putida, Corynebacterium sp., Neisseria meningitidis, Proteus mirabilis, Proteus vulgaris, Streptomyces sp., Rhodococcus opacus, Trichoderma viride, Trichoderma harzianum, Providencia alcalifaciens, Marinomonas mediterranea, Corynebacterium sp. A20, Trichoderma harzianum ETS 323, Pseudomonas sp. P501]; L-His + H2O + O2 -> 2-oxo-4-imidazolepropionic acid + NH3 + H2O2 [Bacillus subtilis, Escherichia coli, Aspergillus nidulans, Pseudomonas sp., Pseudomonas putida, Corynebacterium sp., Neisseria meningitidis, Proteus mirabilis, Proteus vulgaris, Streptomyces sp., Rhodococcus opacus, Trichoderma viride, Trichoderma harzianum, Providencia alcalifaciens, Marinomonas mediterranea]; L-Ile + H2O + O2 -> 3-methyl-2-oxo-pentanoic acid + NH3 + H2O2 [Bacillus subtilis, Escherichia coli, Aspergillus nidulans, Pseudomonas sp., Pseudomonas putida, Corynebacterium sp., Neisseria meningitidis, Proteus mirabilis, Proteus vulgaris, Streptomyces sp., Rhodococcus opacus, Trichoderma viride, Trichoderma harzianum, Providencia alcalifaciens, Marinomonas mediterranea]; L-Leu + H2O + O2 -> 2-oxo-4-methylvaleric acid + NH3 + H2O2 [Bacillus subtilis, Escherichia coli, Aspergillus nidulans, Pseudomonas sp., Pseudomonas putida, Corynebacterium sp., Neisseria meningitidis, Proteus mirabilis, Proteus vulgaris, Streptomyces sp., Rhodococcus opacus, Trichoderma viride, Trichoderma harzianum, Providencia alcalifaciens, Marinomonas mediterranea]; L-Lys + H2O + O2 -> 6-amino-2-oxo-hexanoic acid + NH3 + H2O2 [Bacillus subtilis, Escherichia coli, Aspergillus nidulans, Pseudomonas sp., Pseudomonas putida, Corynebacterium sp., Neisseria meningitidis, Proteus mirabilis, Proteus vulgaris, Streptomyces sp., Rhodococcus opacus, Trichoderma viride, Trichoderma harzianum, Providencia alcalifaciens, Marinomonas mediterranea]; L-Met + H2O + O2 -> 4-methylsulfanyl-2-oxobutanoate + NH3 + H2O2 [Bacillus subtilis, Escherichia coli, Aspergillus nidulans, Pseudomonas sp., Pseudomonas putida, Corynebacterium sp., Neisseria meningitidis, Proteus mirabilis, Proteus vulgaris, Streptomyces sp., Rhodococcus opacus, Trichoderma viride, Trichoderma harzianum, Providencia alcalifaciens, Marinomonas mediterranea, Corynebacterium sp. A20, Trichoderma harzianum ETS 323, Pseudomonas sp. P501]; L-Orn + H2O + O2 -> 2-oxo-5-aminopentanoate + NH3 + H2O2 [Bacillus subtilis, Escherichia coli, Aspergillus nidulans, Pseudomonas sp., Pseudomonas putida, Corynebacterium sp., Neisseria meningitidis, Proteus mirabilis, Proteus vulgaris, Streptomyces sp., Rhodococcus opacus, Trichoderma viride, Trichoderma harzianum, Providencia alcalifaciens, Marinomonas mediterranea, Corynebacterium sp. A20, Trichoderma harzianum ETS 323, Pseudomonas sp. P501]
Natural substrates and products: L-Phe + H2O + O2 -> phenylpyruvate + NH3 + H2O2 [Bacillus subtilis, Escherichia coli, Aspergillus nidulans, Pseudomonas sp., Pseudomonas putida, Corynebacterium sp., Neisseria meningitidis, Proteus mirabilis, Proteus vulgaris, Streptomyces sp., Rhodococcus opacus, Trichoderma viride, Trichoderma harzianum, Providencia alcalifaciens, Marinomonas mediterranea, Corynebacterium sp. A20, Trichoderma harzianum ETS 323, Pseudomonas sp. P501]; L-Trp + H2O + O2 -> indole-3-pyruvate + NH3 + H2O2 [Bacillus subtilis, Escherichia coli, Aspergillus nidulans, Pseudomonas sp., Pseudomonas putida, Corynebacterium sp., Neisseria meningitidis, Proteus mirabilis, Proteus vulgaris, Streptomyces sp., Rhodococcus opacus, Trichoderma viride, Trichoderma harzianum, Providencia alcalifaciens, Marinomonas mediterranea]; L-Tyr + H2O + O2 -> 4-hydroxyphenylpyruvate + NH3 + H2O2 [Bacillus subtilis, Escherichia coli, Aspergillus nidulans, Pseudomonas sp., Pseudomonas putida, Corynebacterium sp., Neisseria meningitidis, Proteus mirabilis, Proteus vulgaris, Streptomyces sp., Rhodococcus opacus, Trichoderma viride, Trichoderma harzianum, Providencia alcalifaciens, Marinomonas mediterranea]
Cofactors: FAD [Bacillus subtilis, Escherichia coli, Aspergillus nidulans, Pseudomonas sp., Pseudomonas putida, Corynebacterium sp., Neisseria meningitidis, Proteus mirabilis, Proteus vulgaris, Streptomyces sp., Rhodococcus opacus, Trichoderma viride, Trichoderma harzianum, Providencia alcalifaciens, Marinomonas mediterranea]
Names used: L-AAO [Bacillus subtilis, Escherichia coli, Aspergillus nidulans, Pseudomonas sp., Pseudomonas putida, Corynebacterium sp., Neisseria meningitidis, Proteus mirabilis, Proteus vulgaris, Streptomyces sp., Rhodococcus opacus, Trichoderma viride, Trichoderma harzianum, Providencia alcalifaciens, Marinomonas mediterranea]

Kasai, K.; Hashiguchi, K.; Takahashi, H.; Kasai, A.; Takeda, S.; Nakano, M.; Ishikawa, T.; Nakamura, T.; Miura, T.; Appl. Microbiol. Biotechnol. 99, 6693-6703 (2015) Recombinant production and evaluation of an antibacterial L-amino acid oxidase derived from flounder Platichthys stellatus
Organisms: Platichthys stellatus
Protein: LAAO-1 (D2KWB6)
Natural substrates and products: DL-norleucine + H2O + O2 -> 2-oxocaproate + NH3 + H2O2; L-Arg + H2O + O2 -> 2-oxo-5-guanidinovaleric acid + NH3 + H2O2; L-Asp + H2O + O2 -> oxaloacetate + NH3 + H2O2; L-Glu + H2O + O2 -> 2-oxoglutarate + NH3 + H2O2; L-His + H2O + O2 -> 2-oxo-4-imidazolepropionic acid + NH3 + H2O2; L-Ile + H2O + O2 -> 3-methyl-2-oxo-pentanoic acid + NH3 + H2O2; L-Leu + H2O + O2 -> 2-oxo-4-methylvaleric acid + NH3 + H2O2; L-Lys + H2O + O2 -> 6-amino-2-oxo-hexanoic acid + NH3 + H2O2; L-Met + H2O + O2 -> 4-methylsulfanyl-2-oxobutanoate + NH3 + H2O2; L-Orn + H2O + O2 -> 2-oxo-5-aminopentanoate + NH3 + H2O2; L-Phe + H2O + O2 -> phenylpyruvate + NH3 + H2O2; L-Trp + H2O + O2 -> indole-3-pyruvate + NH3 + H2O2; L-Tyr + H2O + O2 -> 4-hydroxyphenylpyruvate + NH3 + H2O2
Cofactors: FAD
Function: physiological function (the enzyme inhibits the growth of bacteria (Staphylococci, Yersinia sp. Staphylococcus aureus, and Staphylococcus epidermidis) present in mucus)
Subunits: x * 52000, SDS-PAGE
Cloning: expressed in Pichia pastoris strain GS115
Purification: HiPrep phenyl column chromatography and Ni-NTA agarose column chromatography
Names used: LAAO1

Aitken, J.B.; Naumovski, N.; Curry, B.; Grupen, C.G.; Gibb, Z.; Aitken, R.J. Characterization of an L-amino acid oxidase in equine spermatozoa (2015), Biol. Reprod., 92, 125 .
Organisms: Equus caballus
Natural substrates and products: L-Phe + H2O + O2 -> phenylpyruvate + NH3 + H2O2 (highest activity); L-Trp + H2O + O2 -> indole-3-pyruvate + NH3 + H2O2; L-Tyr + H2O + O2 -> 4-hydroxyphenylpyruvate + NH3 + H2O2
Substrates and products: the enzyme is specific for L-amino acids
Source tissue: spermatozoon; testis
Names used: L-AAO

Izidoro, L.F.; Sobrinho, J.C.; Mendes, M.M.; Costa, T.R.; Grabner, A.N.; Rodrigues, V.M.; da Silva, S.L.; Zanchi, F.B.; Zuliani, J.P.; Fernandes, C.F.; Calderon, L.A.; Stabeli, R.G.; Soares, A.M. Snake venom L-amino acid oxidases trends in pharmacology and biochemistry (2014), BioMed Res. Int., 2014, 196754 .
Organisms: Aplysia punctata, Bothrops alternatus, Bothrops atrox, Bothrops insularis, Bothrops jararaca, Bothrops leucurus, Bothrops marajoensis, Bothrops pauloensis, Bothrops pirajai, Bungarus caeruleus, Bungarus fasciatus, Calloselasma rhodostoma, Crotalus durissus cumanensis, Daboia russelii, Deinagkistrodon acutus, Gloydius ussuriensis, Lachesis muta, Macrovipera lebetina, Naja oxiana, Ophiophagus hannah, Vipera berus berus
Natural substrates and products: L-Arg + H2O + O2 -> 2-oxo-5-guanidinovaleric acid + NH3 + H2O2 [Macrovipera lebetina, Bungarus fasciatus, Bungarus caeruleus, Vipera berus berus, Aplysia punctata]; L-Asp + H2O + O2 -> oxaloacetate + NH3 + H2O2 [Bungarus fasciatus]; L-Glu + H2O + O2 -> 2-oxoglutarate + NH3 + H2O2 [Bungarus fasciatus, Bungarus caeruleus]; L-His + H2O + O2 -> 2-oxo-4-imidazolepropionic acid + NH3 + H2O2 [Ophiophagus hannah, Macrovipera lebetina, Bothrops pirajai, Vipera berus berus]; L-Ile + H2O + O2 -> 3-methyl-2-oxo-pentanoic acid + NH3 + H2O2 [Bothrops atrox, Bothrops jararaca, Ophiophagus hannah, Macrovipera lebetina, Bungarus fasciatus, Bothrops pirajai, Bungarus caeruleus, Bothrops pauloensis, Vipera berus berus]; L-Leu + H2O + O2 -> 2-oxo-4-methylvaleric acid + NH3 + H2O2 [Calloselasma rhodostoma, Bothrops atrox, Daboia russelii, Bothrops jararaca, Ophiophagus hannah, Lachesis muta, Naja oxiana, Macrovipera lebetina, Bungarus fasciatus, Bothrops alternatus, Bothrops pirajai, Gloydius ussuriensis, Bungarus caeruleus, Bothrops pauloensis, Crotalus durissus cumanensis, Bothrops leucurus, Vipera berus berus]; L-Lys + H2O + O2 -> 6-amino-2-oxo-hexanoic acid + NH3 + H2O2 [Ophiophagus hannah, Aplysia punctata]; L-Met + H2O + O2 -> 4-methylsulfanyl-2-oxobutanoate + NH3 + H2O2 [Calloselasma rhodostoma, Bothrops atrox, Ophiophagus hannah, Naja oxiana, Macrovipera lebetina, Bungarus fasciatus, Bothrops alternatus, Bothrops pirajai, Gloydius ussuriensis, Bungarus caeruleus, Bothrops pauloensis, Vipera berus berus]; L-Phe + H2O + O2 -> phenylpyruvate + NH3 + H2O2 [Calloselasma rhodostoma, Bothrops atrox, Bothrops jararaca, Ophiophagus hannah, Naja oxiana, Macrovipera lebetina, Bungarus fasciatus, Bothrops alternatus, Bothrops pirajai, Gloydius ussuriensis, Bungarus caeruleus, Bothrops pauloensis, Vipera berus berus]; L-Trp + H2O + O2 -> indole-3-pyruvate + NH3 + H2O2 [Calloselasma rhodostoma, Bothrops atrox, Ophiophagus hannah, Naja oxiana, Macrovipera lebetina, Bungarus fasciatus, Bothrops pirajai, Gloydius ussuriensis, Bungarus caeruleus]; L-Tyr + H2O + O2 -> 4-hydroxyphenylpyruvate + NH3 + H2O2 [Bothrops atrox, Bothrops jararaca, Bungarus fasciatus, Bothrops alternatus, Bothrops pirajai]; L-Val + H2O + O2 -> 2-oxoisovalerate + NH3 + H2O2 [Bothrops pirajai]
Cofactors: FAD [Calloselasma rhodostoma, Bothrops atrox, Bothrops marajoensis, Daboia russelii, Bothrops jararaca, Ophiophagus hannah, Lachesis muta, Naja oxiana, Macrovipera lebetina, Deinagkistrodon acutus, Bungarus fasciatus, Bothrops alternatus, Bothrops pirajai, Gloydius ussuriensis, Bungarus caeruleus, Bothrops insularis, Bothrops pauloensis, Crotalus durissus cumanensis, Bothrops leucurus, Vipera berus berus, Aplysia punctata]
KM: 0.023 mM for L-Trp (pH and temperature not specified in the publication) [Gloydius ussuriensis]; 0.042 mM for L-Phe (pH and temperature not specified in the publication) [Gloydius ussuriensis]; 0.05 mM for L-Phe (pH and temperature not specified in the publication) [Calloselasma rhodostoma]; 0.051 mM for L-Phe (pH and temperature not specified in the publication) [Naja oxiana]; 0.058 mM for L-Phe (pH and temperature not specified in the publication) [Vipera berus berus]; 0.08 mM for L-Trp (pH and temperature not specified in the publication) [Calloselasma rhodostoma]; 0.1 mM for L-Phe (pH and temperature not specified in the publication) [Ophiophagus hannah]; 0.1 mM for L-Trp (pH and temperature not specified in the publication) [Ophiophagus hannah]; 0.11 mM for L-Leu (pH and temperature not specified in the publication) [Gloydius ussuriensis]; 0.147 mM for L-Trp (pH and temperature not specified in the publication) [Naja oxiana]; 0.17 mM for L-Trp (pH and temperature not specified in the publication) [Macrovipera lebetina]; 0.2 mM for L-Leu (pH and temperature not specified in the publication) [Ophiophagus hannah]; 0.24 mM for L-Met (pH and temperature not specified in the publication) [Calloselasma rhodostoma]; 0.27 mM for L-Trp (pH and temperature not specified in the publication) [Bungarus fasciatus]; 0.286 mM for L-Met (pH and temperature not specified in the publication) [Vipera berus berus]; 0.361 mM for L-Leu (pH and temperature not specified in the publication) [Vipera berus berus]; 0.4 mM for L-Leu (pH and temperature not specified in the publication) [Macrovipera lebetina]; 0.63 mM for L-Leu (pH and temperature not specified in the publication) [Calloselasma rhodostoma]; 0.63 mM for L-Met (pH and temperature not specified in the publication) [Ophiophagus hannah]; 0.65 mM for L-Met (pH and temperature not specified in the publication) [Macrovipera lebetina]; 0.75 mM for L-Leu (pH and temperature not specified in the publication) [Naja oxiana]; 0.88 mM for L-Met (pH and temperature not specified in the publication) [Gloydius ussuriensis]; 0.885 mM for L-Met (pH and temperature not specified in the publication) [Naja oxiana]; 0.97 mM for L-Leu (pH and temperature not specified in the publication) [Lachesis muta]; 9.23 mM for L-Leu (pH and temperature not specified in the publication) [Crotalus durissus cumanensis]; 15.03 mM for L-Met (pH and temperature not specified in the publication) [Bungarus fasciatus]; 60.69 mM for L-Leu (pH and temperature not specified in the publication) [Bungarus fasciatus]; 84.08 mM for L-Phe (pH and temperature not specified in the publication) [Bungarus fasciatus]
kcat: 0.72 s-1 for L-Phe (pH and temperature not specified in the publication) [Calloselasma rhodostoma]; 0.88 s-1 for L-Trp (pH and temperature not specified in the publication) [Calloselasma rhodostoma]; 1.65 s-1 for L-Met (pH and temperature not specified in the publication) [Calloselasma rhodostoma]; 1.8 s-1 for L-Leu (pH and temperature not specified in the publication) [Crotalus durissus cumanensis]; 3.3 s-1 for L-Leu (pH and temperature not specified in the publication) [Calloselasma rhodostoma]; 6.58 s-1 for L-Trp (pH and temperature not specified in the publication) [Gloydius ussuriensis]; 17.18 s-1 for L-Phe (pH and temperature not specified in the publication) [Naja oxiana]; 18.04 s-1 for L-Trp (pH and temperature not specified in the publication) [Naja oxiana]; 24.13 s-1 for L-Met (pH and temperature not specified in the publication) [Gloydius ussuriensis]; 28.5 s-1 for L-Phe (pH and temperature not specified in the publication) [Vipera berus berus]; 32.1 s-1 for L-Trp (pH and temperature not specified in the publication) [Ophiophagus hannah]; 42.65 s-1 for L-Trp (pH and temperature not specified in the publication) [Macrovipera lebetina]; 47.98 s-1 for L-Leu (pH and temperature not specified in the publication) [Naja oxiana]; 48.22 s-1 for L-Leu (pH and temperature not specified in the publication) [Gloydius ussuriensis]; 48.23 s-1 for L-Phe (pH and temperature not specified in the publication) [Gloydius ussuriensis]; 52 s-1 for L-Leu (pH and temperature not specified in the publication) [Macrovipera lebetina]; 54.1 s-1 for L-Phe (pH and temperature not specified in the publication) [Ophiophagus hannah]; 65.6 s-1 for L-Met (pH and temperature not specified in the publication) [Ophiophagus hannah]; 66.26 s-1 for L-Met (pH and temperature not specified in the publication) [Naja oxiana]; 74.2 s-1 for L-Met (pH and temperature not specified in the publication) [Vipera berus berus]; 75.16 s-1 for L-Leu (pH and temperature not specified in the publication) [Vipera berus berus]; 80.3 s-1 for L-Met (pH and temperature not specified in the publication) [Macrovipera lebetina]; 96.2 s-1 for L-Leu (pH and temperature not specified in the publication) [Ophiophagus hannah]; 98.82 s-1 for L-Trp (pH and temperature not specified in the publication) [Bungarus fasciatus]; 142.62 s-1 for L-Phe (pH and temperature not specified in the publication) [Bungarus fasciatus]; 589.93 s-1 for L-Met (pH and temperature not specified in the publication) [Bungarus fasciatus]; 1025.05 s-1 for L-Leu (pH and temperature not specified in the publication) [Bungarus fasciatus]
Function: physiological function (the enzyme exhibits cytotoxic, bactericidal, leishmanicidal, and antiviral effects) [Calloselasma rhodostoma, Bothrops atrox, Bothrops marajoensis, Daboia russelii, Bothrops jararaca, Ophiophagus hannah, Lachesis muta, Naja oxiana, Macrovipera lebetina, Deinagkistrodon acutus, Bungarus fasciatus, Bothrops alternatus, Bothrops pirajai, Gloydius ussuriensis, Bungarus caeruleus, Bothrops insularis, Bothrops pauloensis, Bothrops leucurus, Vipera berus berus, Aplysia punctata]
Source tissue: venom [Calloselasma rhodostoma, Bothrops atrox, Bothrops marajoensis, Daboia russelii, Bothrops jararaca, Ophiophagus hannah, Lachesis muta, Naja oxiana, Macrovipera lebetina, Deinagkistrodon acutus, Bungarus fasciatus, Bothrops alternatus, Bothrops pirajai, Gloydius ussuriensis, Bungarus caeruleus, Bothrops insularis, Bothrops pauloensis, Crotalus durissus cumanensis, Bothrops leucurus, Vipera berus berus, Aplysia punctata]
Subunits: homodimer (2 * 28000, SDS-PAGE) [Deinagkistrodon acutus]; homodimer (2 * 55000, SDS-PAGE) [Bungarus fasciatus, Bungarus caeruleus, Crotalus durissus cumanensis]; homodimer (2 * 60000, SDS-PAGE) [Lachesis muta, Aplysia punctata]; homodimer (2 * 64000, SDS-PAGE) [Ophiophagus hannah]; homodimer (2 * 66000, SDS-PAGE) [Macrovipera lebetina, Bothrops alternatus, Bothrops pirajai]; homodimer (2 * 72000, SDS-PAGE) [Bothrops marajoensis]; homodimer (2 * 57000, SDS-PAGE) [Naja oxiana, Bothrops leucurus]; homodimer (2 * 59000, SDS-PAGE) [Vipera berus berus]; homodimer (2 * 67000, SDS-PAGE) [Bothrops atrox]; homodimer (2 * 68000, SDS-PAGE) [Bothrops insularis]; homodimer (2 * 65000, SDS-PAGE) [Gloydius ussuriensis, Bothrops pauloensis]; homodimer (2 * 38200, SDS-PAGE) [Bothrops jararaca]; homodimer (2 * 63600, SDS-PAGE) [Daboia russelii]
pI: 4.4 (isoelectric focusing) [Bothrops atrox]; 4.5 (isoelectric focusing) [Macrovipera lebetina]; 4.6 (isoelectric focusing) [Aplysia punctata]; 4.8 (isoelectric focusing) [Vipera berus berus]; 4.9 (isoelectric focusing) [Bothrops pirajai]; 5.4 (isoelectric focusing) [Bothrops alternatus]; 6.3 (isoelectric focusing) [Lachesis muta, Bothrops pauloensis]; 8 (isoelectric focusing) [Naja oxiana, Crotalus durissus cumanensis]; 8.2 (isoelectric focusing) [Deinagkistrodon acutus]
Purification: benzamidine-Sepharose and phenyl-Sepharose column chromatography [Bothrops pirajai]; CM-Sepharose column chromatography, phenyl-Sepharose CL-4B column chromatography, benzamidine Sepharose and C18 RP column chromatography [Bothrops pauloensis]; DEAE cellulose column chromatography and Sephadex G-100 gel filtration [Bungarus caeruleus]; DEAE Sepharose F column chromatography and Source 30 column chromatography [Deinagkistrodon acutus]; G-75 gel filtration, HPLC-Shodex ES-502N 7C column chromatography, and Lentil lectin column chromatography [Bothrops atrox]; HPLC AP1 column chromatography and Superdex 75 gel filtration [Bothrops insularis]; ion-exchange column chromatography, Sephadex G-75 gel filtration and C4 reverse phase protein pack SP 5PW chromatography [Gloydius ussuriensis]; Mono Q and heparin column chromatography [Bothrops jararaca]; Protein Pack SP 5PW anion exchange chromatography and Superdex 200 gel filtration [Bothrops marajoensis]; Sephacryl S-200 gel filtration, Sephacryl S-300 gel filtration, and DEAE Sepharose CL-6B column chromatography [Bothrops leucurus]; Sephacryl S200 column chromatography [Crotalus durissus cumanensis]; Sephacryl S200 gel filtration and MonoQ column chromatography [Lachesis muta]; Sephadex G-100 gel filtration, DEAE-cellulose column chromatography, and phenyl-agarose column chromatography [Vipera berus berus]; Sephadex G-100 gel filtration, HPS-7 column chromatography, DEAE-cellulose DE52 column chromatography, and CM-cellulose CM52 column chromatography [Macrovipera lebetina]; Sephadex G-100 gel filtration, Q column chromatography, and HiTrap heparin column chromatography [Ophiophagus hannah]; Sephadex G-50 SF gel filtration, CM-cellulose CM52 column chromatography, and HPS-7 column chromatography [Naja oxiana]; Sepharose-IDA column chromatography, phenyl-Sepharose column chromatography, and Sephadex G-100 gel filtration [Bothrops alternatus]; Source 15Q column chromatography and Superose 12 gel filtration [Aplysia punctata]; SP-Sepharose column chromatography and heparin-Sepharose column chromatography [Bungarus fasciatus]; Superdex 75 gel filtration, Mono Q column chromatography, and heparin-Sepharose column chromatography [Daboia russelii]
Names used: ACTX-8 [Deinagkistrodon acutus]; LAAO [Calloselasma rhodostoma, Bothrops atrox, Bothrops marajoensis, Bothrops jararaca, Ophiophagus hannah, Lachesis muta, Naja oxiana, Macrovipera lebetina, Deinagkistrodon acutus, Bungarus fasciatus, Gloydius ussuriensis, Bothrops pauloensis, Crotalus durissus cumanensis, Bothrops leucurus, Vipera berus berus, Aplysia punctata]; LAAO-I [Bothrops alternatus]; LAAOI [Bothrops pirajai]; LAO [Daboia russelii, Bungarus caeruleus, Bothrops insularis]

BRENDA reference 742345
Organisms: Gadus morhua
Protein: A0A0C6EYL8
Natural substrates and products: L-Lys + H2O + O2 -> 6-amino-2-oxo-hexanoic acid + NH3 + H2O2; the enzyme is inactive with D-Lys
Function: physiological function (the enzyme is an important effector of antibacterial defence in Atlantic cod)
Expression: up-regulated (the relative mRNA level of the enzyme increases significantly in the gills, the spleen and the head kidney (up to 8fold) of fish that are challenged with Vibrio anguillarum)
Source tissue: gill; head kidney; skin; spleen
Names used: LAO